A KEGG ortholog group

Functional classification:
- KEGG Orthology (KO) > Brite Hierarchies > Protein families: genetic information processing > Transfer RNA biogenesis
- Enzymes > 6. Ligases > 6.3  Forming carbon-nitrogen bonds > 6.3.1  Acid-D-ammonia (or amine) ligases (amide synthases) > 6.3.1.22  this ortholog
- Transfer RNA biogenesis > Prokaryotic type > tRNA modification factors > Other tRNA modification factors

The ortholog described above: tRNAmet cytidine acetate ligase
KEGG ortholog K27343
Symbol: tmcAL
EC: 6.3.1.22

Genes in model organisms:
- Bacillus subtilis subsp. subtilis 168: ylbM

Cross-references:
- COG: COG1323

References:
- Taniguchi T et al. Acetate-dependent tRNA acetylation required for decoding fidelity in protein synthesis. Nat Chem Biol 14:1010-1020 (2018) PMID:30150682
